Manganese (part 2 of 3)
Mus musculus, Comparative Toxicogenomics Database, MeSH D008345

- PRNP protein binds to Manganese (PMID 16595185)
- [[PRNP protein binds to Manganese] which co-treated with Hydrogen Peroxide] results in increased cleavage of PRNP protein (PMID 16595185)
- [[PRNP protein binds to Manganese] which co-treated with Hydrogen Peroxide] results in increased cleavage of [PRNP protein binds to PRNP protein] (PMID 16595185)
- [Manganese co-treated with Lipopolysaccharides] results in increased expression of PTGS2 mRNA (PMID 20589745)
- [Copper co-treated with Lead co-treated with Cadmium co-treated with Zinc co-treated with Mercury co-treated with Chromium co-treated with Manganese co-treated with Nickel] results in increased expression of RELA protein (PMID 28035397)
- Retinaldehyde inhibits the reaction [RPE65 exon mutant form results in decreased uptake of Manganese] (PMID 19060264)
- [retinylamine results in decreased activity of RPE65 protein] which results in decreased uptake of Manganese (PMID 19060264)
- RPE65 exon mutant form results in decreased uptake of Manganese (PMID 19060264)
- RPE65 protein results in increased uptake of Manganese (PMID 19060264)
- [[manganese chloride results in increased abundance of Manganese] which co-treated with Sirolimus] results in decreased phosphorylation of RPS6KB1 protein (PMID 31690173)
- [manganese chloride results in increased abundance of Manganese] which results in increased expression of SH2D3C mRNA (PMID 35690225)
- [manganese chloride results in increased abundance of Manganese] which results in decreased expression of SIRT1 protein (PMID 34018660)
- [manganese chloride results in increased abundance of Manganese] which results in increased expression of SLC11A2 mRNA (PMID 34590183)
- SLC11A2 protein results in increased uptake of Manganese (PMID 27681840)
- SLC11A2 results in increased uptake of Manganese (PMID 25772431)
- Butyric Acid inhibits the reaction [Manganese results in decreased expression of SLC1A2 mRNA] (PMID 28610743)
- Butyric Acid inhibits the reaction [Manganese results in decreased expression of SLC1A2 protein] (PMID 28610743)
- Valproic Acid inhibits the reaction [Manganese results in decreased expression of SLC1A2 mRNA] (PMID 28610743)
- Valproic Acid inhibits the reaction [Manganese results in decreased expression of SLC1A2 protein] (PMID 28610743)
- Butyric Acid inhibits the reaction [Manganese results in decreased expression of SLC1A3 mRNA] (PMID 28610743)
- Butyric Acid inhibits the reaction [Manganese results in decreased expression of SLC1A3 protein] (PMID 28610743)
- Valproic Acid inhibits the reaction [Manganese results in decreased expression of SLC1A3 mRNA] (PMID 28610743)
- Valproic Acid inhibits the reaction [Manganese results in decreased expression of SLC1A3 protein] (PMID 28610743)
- [manganese chloride results in increased abundance of Manganese] which results in increased expression of SLC30A10 mRNA (PMID 34590183)
- [manganese chloride results in increased abundance of Manganese] which results in increased expression of SLC30A10 protein (PMID 34590183)
- SLC39A14 protein results in increased import of Manganese (PMID 22898811)
- Manganese inhibits the reaction [SLC39A8 protein results in increased uptake of Cadmium] (PMID 16638970)
- SLC39A8 protein results in increased uptake of Manganese (PMID 16638970)
- SLC39A8 protein results in increased uptake of [Manganese co-treated with Bicarbonates] (PMID 16638970)
- [manganese chloride results in increased abundance of Manganese] which results in decreased expression of SLC5A7 mRNA (PMID 30738988)
- Ethanol promotes the reaction [[manganese chloride results in increased abundance of Manganese] which results in decreased expression of SLC6A3 protein] (PMID 34590183)
- [manganese chloride results in increased abundance of Manganese] which results in decreased expression of SLC6A3 protein (PMID 34590183)
- SOD1 protein results in increased uptake of Manganese (PMID 19074809)
- Paroxetine inhibits the reaction [Manganese deficiency results in increased expression of SOD2 protein] (PMID 21312047)
- Estradiol inhibits the reaction [Manganese results in increased expression of SP1 protein] (PMID 38857675)
- [manganese chloride results in increased abundance of Manganese] which results in increased expression of SQSTM1 protein (PMID 31690173)
- Sirolimus inhibits the reaction [[manganese chloride results in increased abundance of Manganese] which results in increased expression of SQSTM1 protein] (PMID 31690173)
- SQSTM1 protein inhibits the reaction [[manganese chloride results in increased abundance of Manganese] which results in increased expression of SQSTM1 protein] (PMID 31690173)
- [manganese chloride results in increased abundance of Manganese] which affects the localization of STAT3 protein (PMID 34018660)
- [manganese chloride results in increased abundance of Manganese] which affects the localization of TFEB protein (PMID 31690173)
- [manganese chloride results in increased abundance of Manganese] which results in decreased activity of TFEB protein (PMID 31690173)
- U 0126 inhibits the reaction [[manganese chloride results in increased abundance of Manganese] which affects the localization of TFEB protein] (PMID 31690173)
- [manganese chloride results in increased abundance of Manganese] which affects the expression of TGFB1 mRNA (PMID 34018660)
- [manganese chloride results in increased abundance of Manganese] which affects the expression of TGFB1 protein (PMID 34018660)
- Ethanol promotes the reaction [[manganese chloride results in increased abundance of Manganese] which results in decreased expression of TH protein] (PMID 34590183)
- [manganese chloride results in increased abundance of Manganese] which results in decreased expression of TH protein (PMID 34590183)
- Estradiol inhibits the reaction [Manganese results in increased expression of TNF mRNA] (PMID 38857675)
- Estradiol inhibits the reaction [Manganese results in increased secretion of TNF protein] (PMID 38857675)
- GSK2578215A inhibits the reaction [Manganese results in increased expression of TNF mRNA] (PMID 38857675)
- GSK2578215A inhibits the reaction [Manganese results in increased expression of TNF protein] (PMID 38857675)
- GSK2578215A inhibits the reaction [Manganese results in increased secretion of TNF protein] (PMID 38857675)
- [manganese chloride results in increased abundance of Manganese] which results in increased expression of TNF mRNA (PMID 34018660)
- [manganese chloride results in increased abundance of Manganese] which results in increased expression of TNF protein (PMID 34018660)
- [Manganese co-treated with Lipopolysaccharides] results in increased expression of TNF mRNA (PMID 20589745)
- TRPC6 protein results in increased transport of Manganese (PMID 11179201)
- [manganese chloride results in increased abundance of Manganese] which results in decreased expression of UVRAG mRNA (PMID 31690173)
- U 0126 inhibits the reaction [[manganese chloride results in increased abundance of Manganese] which results in decreased expression of UVRAG mRNA] (PMID 31690173)
- [manganese chloride results in increased abundance of Manganese] which results in decreased expression of WIPI1 mRNA (PMID 31690173)
- [manganese chloride results in increased abundance of Manganese] which results in decreased expression of WIPI1 protein (PMID 31690173)
- U 0126 inhibits the reaction [[manganese chloride results in increased abundance of Manganese] which results in decreased expression of WIPI1 mRNA] (PMID 31690173)
- U 0126 inhibits the reaction [[manganese chloride results in increased abundance of Manganese] which results in decreased expression of WIPI1 protein] (PMID 31690173)
- [manganese chloride results in increased abundance of Manganese] which results in decreased expression of YTHDC2 mRNA (PMID 34822792)
- [manganese chloride results in increased abundance of Manganese] which results in decreased expression of YTHDC2 protein (PMID 34822792)

Effects on cell and tissue processes:
- [manganese chloride results in increased abundance of Manganese] which results in decreased acetylcholine secretion, in Septal Nuclei, Neurons, Cell Line, Tumor, Extracellular Space (PMID 30738988)
- Acetylcysteine inhibits the reaction [[manganese chloride results in increased abundance of Manganese] which results in increased activation of cysteine-type endopeptidase activity], in Septal Nuclei, Neurons, Cell Line, Tumor (PMID 30738988)
- ACHE protein affects the reaction [Acetylcysteine inhibits the reaction [[manganese chloride results in increased abundance of Manganese] which results in increased activation of cysteine-type endopeptidase activity]], in Septal Nuclei, Neurons, Cell Line, Tumor (PMID 30738988)
- ACHE protein affects the reaction [[manganese chloride results in increased abundance of Manganese] which results in increased activation of cysteine-type endopeptidase activity], in Septal Nuclei, Neurons, Cell Line, Tumor (PMID 30738988)
- [manganese chloride results in increased abundance of Manganese] which results in increased activation of cysteine-type endopeptidase activity, in Septal Nuclei, Neurons, Cell Line, Tumor (PMID 30738988)
- Manganese results in increased activation of cysteine-type endopeptidase activity, in Cerebral Cortex, Neural Stem Cells, Cells, Cultured (PMID 25841707)
- benzyloxycarbonylvalyl-alanyl-aspartyl fluoromethyl ketone inhibits the reaction [[manganese chloride results in increased abundance of Manganese] which results in increased apoptotic process], in Cerebral Cortex, Neurons, Cells, Cultured (PMID 31676349)
- [Copper co-treated with Lead co-treated with Cadmium co-treated with Zinc co-treated with Mercury co-treated with Chromium co-treated with Manganese co-treated with Nickel] results in increased apoptotic process, in Epidermis, Cell Line (PMID 28035397)
- [manganese chloride results in increased abundance of Manganese] which results in increased apoptotic process, in Brain (PMID 30951808)
- [manganese chloride results in increased abundance of Manganese] which results in increased apoptotic process, in Cerebral Cortex, Neurons, Cells, Cultured (PMID 31676349)
- [manganese chloride results in increased abundance of Manganese] which results in increased apoptotic process, in Neurons, Cell Line, Tumor (PMID 35690225)
- SH2D3C promotes the reaction [[manganese chloride results in increased abundance of Manganese] which results in increased apoptotic process], in Neurons, Cell Line, Tumor (PMID 35690225)
- ATG7 protein affects the reaction [Sirolimus inhibits the reaction [[[manganese chloride results in increased abundance of Manganese] which affects ATP metabolic process] which results in decreased abundance of Adenosine Triphosphate]], in Astrocytes, Cells, Cultured, Intracellular Space (PMID 31690173)
- [manganese chloride results in increased abundance of Manganese] which affects ATP metabolic process, in Astrocytes, Cells, Cultured, Intracellular Space (PMID 31690173)
- [[manganese chloride results in increased abundance of Manganese] which affects ATP metabolic process] which results in decreased abundance of Adenosine Triphosphate, in Astrocytes, Cells, Cultured, Intracellular Space (PMID 31690173)
- Sirolimus inhibits the reaction [[[manganese chloride results in increased abundance of Manganese] which affects ATP metabolic process] which results in decreased abundance of Adenosine Triphosphate], in Astrocytes, Cells, Cultured, Intracellular Space (PMID 31690173)
- TFEB protein inhibits the reaction [[[manganese chloride results in increased abundance of Manganese] which affects ATP metabolic process] which results in decreased abundance of Adenosine Triphosphate], in Astrocytes, Cells, Cultured, Intracellular Space (PMID 31690173)
- [manganese chloride results in increased abundance of Manganese] which results in decreased autophagy, in Astrocytes, Cells, Cultured (PMID 31690173)
- TFEB protein inhibits the reaction [[manganese chloride results in increased abundance of Manganese] which results in decreased autophagy], in Astrocytes, Cells, Cultured (PMID 31690173)
- Manganese affects cell population proliferation, in Neural Stem Cells, Cells, Cultured (PMID 38563506)
- Manganese results in decreased cell population proliferation, in Corpus Striatum, Neurons, Cells, Cultured (PMID 22249857)
- Manganese results in increased cell population proliferation, in CA1 Region, Hippocampal, Neurons (PMID 34058180)
- Melatonin affects the reaction [Manganese affects cell population proliferation], in Neural Stem Cells, Cells, Cultured (PMID 38563506)
- NR4A2 protein affects the reaction [Manganese affects cell population proliferation], in Neural Stem Cells, Cells, Cultured (PMID 38563506)
- NR4A2 protein affects the reaction [Melatonin affects the reaction [Manganese affects cell population proliferation]], in Neural Stem Cells, Cells, Cultured (PMID 38563506)
- [Copper co-treated with Lead co-treated with Cadmium co-treated with Zinc co-treated with Mercury co-treated with Chromium co-treated with Manganese co-treated with Nickel] results in decreased cellular metabolic process, in Epidermis, Cell Line (PMID 28035397)
- GSK2578215A inhibits the reaction [Manganese results in decreased cellular metabolic process], in Microglia, Cell Line, Transformed (PMID 38857675)
- Manganese affects cellular metabolic process, in Neural Stem Cells, Cells, Cultured (PMID 38563506)
- [manganese chloride results in increased abundance of Manganese] which results in decreased cellular metabolic process, in Cerebral Cortex, Neurons, Cells, Cultured (PMID 31676349)
- [manganese chloride results in increased abundance of Manganese] which results in decreased cellular metabolic process, in Spermatogonia, Cell Line (PMID 34822792)
- [manganese chloride results in increased abundance of Manganese] which results in decreased cellular metabolic process, in Neurons, Cell Line, Tumor (PMID 35690225)
- Manganese results in decreased cellular metabolic process, in Microglia, Cell Line, Transformed (PMID 38857675)
- Melatonin affects the reaction [Manganese affects cellular metabolic process], in Neural Stem Cells, Cells, Cultured (PMID 38563506)
- SH2D3C promotes the reaction [[manganese chloride results in increased abundance of Manganese] which results in decreased cellular metabolic process], in Neurons, Cell Line, Tumor (PMID 35690225)
- [[Cadmium Chloride results in increased abundance of Cadmium] which affects cellular metal ion homeostasis] which affects the abundance of Manganese, in Liver (PMID 35212737)
- ATG7 protein affects the reaction [Sirolimus inhibits the reaction [[manganese chloride results in increased abundance of Manganese] which results in decreased cellular respiration]], in Astrocytes, Cells, Cultured (PMID 31690173)
- [manganese chloride results in increased abundance of Manganese] which results in decreased cellular respiration, in Astrocytes, Cells, Cultured (PMID 31690173)
- Sirolimus inhibits the reaction [[manganese chloride results in increased abundance of Manganese] which results in decreased cellular respiration], in Astrocytes, Cells, Cultured (PMID 31690173)
- TFEB protein inhibits the reaction [[manganese chloride results in increased abundance of Manganese] which results in decreased cellular respiration], in Astrocytes, Cells, Cultured (PMID 31690173)
- Manganese affects cell volume homeostasis, in Neural Stem Cells, Cells, Cultured (PMID 38563506)
- Manganese results in increased cholinesterase activity, in Hippocampus (PMID 34058180)
- Manganese results in increased cholinesterase activity, in Neostriatum (PMID 34058180)
- Manganese results in increased cholinesterase activity, in Prefrontal Cortex (PMID 34058180)
- Manganese results in increased cholinesterase activity, in Hypothalamus (PMID 34058180)
- Estradiol inhibits the reaction [[Manganese results in increased detection of oxidative stress] which results in increased abundance of Reactive Oxygen Species], in Microglia, Cell Line, Transformed (PMID 38857675)
- GSK2578215A inhibits the reaction [[Manganese results in increased detection of oxidative stress] which results in increased abundance of Reactive Oxygen Species], in Microglia, Cell Line, Transformed (PMID 38857675)
- Manganese results in increased detection of oxidative stress, in Microglia, Cell Line, Transformed (PMID 38857675)
- [Manganese results in increased detection of oxidative stress] which results in increased abundance of Reactive Oxygen Species, in Microglia, Cell Line, Transformed (PMID 38857675)
- Manganese affects development of symbiont in host, in Gastrointestinal Tract (PMID 28610994)
- Ethanol promotes the reaction [[[manganese chloride results in increased abundance of Manganese] which affects dopamine metabolic process] which results in decreased abundance of Dopamine], in Brain (PMID 34590183)
- [manganese chloride results in increased abundance of Manganese] which affects dopamine metabolic process, in Brain (PMID 34590183)
- [[manganese chloride results in increased abundance of Manganese] which affects dopamine metabolic process] which results in decreased abundance of Dopamine, in Brain (PMID 34590183)
- [Manganese affects mitotic cell cycle process] which affects G0 to G1 transition, in Neural Stem Cells, Cells, Cultured (PMID 38563506)
- Melatonin affects the reaction [[Manganese affects mitotic cell cycle process] which affects G0 to G1 transition], in Neural Stem Cells, Cells, Cultured (PMID 38563506)
- NR4A2 protein affects the reaction [[Manganese affects mitotic cell cycle process] which affects G0 to G1 transition], in Neural Stem Cells, Cells, Cultured (PMID 38563506)
- NR4A2 protein affects the reaction [Melatonin affects the reaction [[Manganese affects mitotic cell cycle process] which affects G0 to G1 transition]], in Neural Stem Cells, Cells, Cultured (PMID 38563506)
- [[manganese chloride results in increased abundance of Manganese] which affects mitotic cell cycle process] which results in increased G2/M transition of mitotic cell cycle, in Spermatogonia, Cell Line (PMID 34822792)
- YTHDC2 protein inhibits the reaction [[[manganese chloride results in increased abundance of Manganese] which affects mitotic cell cycle process] which results in increased G2/M transition of mitotic cell cycle], in Spermatogonia, Cell Line (PMID 34822792)
- IKBKB gene mutant form inhibits the reaction [[manganese chloride results in increased abundance of Manganese] promotes the reaction [1-Methyl-4-phenyl-1,2,3,6-tetrahydropyridine results in increased glial cell activation]], in Neostriatum, Neuroglia (PMID 32692843)
- IKBKB gene mutant form inhibits the reaction [[manganese chloride results in increased abundance of Manganese] promotes the reaction [1-Methyl-4-phenyl-1,2,3,6-tetrahydropyridine results in increased glial cell activation]], in Globus Pallidus, Neuroglia (PMID 32692843)
- [manganese chloride results in increased abundance of Manganese] promotes the reaction [1-Methyl-4-phenyl-1,2,3,6-tetrahydropyridine results in increased glial cell activation], in Neostriatum, Neuroglia (PMID 32692843)
- [manganese chloride results in increased abundance of Manganese] promotes the reaction [1-Methyl-4-phenyl-1,2,3,6-tetrahydropyridine results in increased glial cell activation], in Globus Pallidus, Neuroglia (PMID 32692843)
- [manganese chloride results in increased abundance of Manganese] which results in increased glutathione peroxidase activity, in Seminal Vesicles (PMID 32445656)
- [manganese chloride results in increased abundance of Manganese] which results in decreased glutathione transferase activity, in Seminal Vesicles (PMID 32445656)
- [manganese chloride results in increased abundance of Manganese] which results in decreased glutathione transferase activity, in Hypothalamus (PMID 32445656)
- [manganese chloride results in increased abundance of Manganese] which results in increased glutathione transferase activity, in Testis (PMID 32445656)
- Manganese results in decreased glutathione transferase activity, in Neostriatum (PMID 34058180)
- Manganese results in decreased glutathione transferase activity, in Prefrontal Cortex (PMID 34058180)
- Manganese results in increased grooming behavior (PMID 34058180)
- Acetylcysteine inhibits the reaction [[manganese chloride results in increased abundance of Manganese] which results in increased hydrogen peroxide biosynthetic process], in Septal Nuclei, Neurons, Cell Line, Tumor (PMID 30738988)
- [manganese chloride results in increased abundance of Manganese] which results in increased hydrogen peroxide biosynthetic process, in Septal Nuclei, Neurons, Cell Line, Tumor (PMID 30738988)
- Acetylcysteine inhibits the reaction [[manganese chloride results in increased abundance of Manganese] which results in increased lactate dehydrogenase activity], in Septal Nuclei, Neurons, Cell Line, Tumor, Extracellular Space (PMID 30738988)
- ACHE protein affects the reaction [Acetylcysteine inhibits the reaction [[manganese chloride results in increased abundance of Manganese] which results in increased lactate dehydrogenase activity]], in Septal Nuclei, Neurons, Cell Line, Tumor, Extracellular Space (PMID 30738988)
- ACHE protein affects the reaction [[manganese chloride results in increased abundance of Manganese] which results in increased lactate dehydrogenase activity], in Septal Nuclei, Neurons, Cell Line, Tumor, Extracellular Space (PMID 30738988)
- [manganese chloride results in increased abundance of Manganese] which results in increased lactate dehydrogenase activity, in Septal Nuclei, Neurons, Cell Line, Tumor, Extracellular Space (PMID 30738988)
- [manganese chloride results in increased abundance of Manganese] which affects learning (PMID 37598760)
- Acetylcysteine inhibits the reaction [[manganese chloride results in increased abundance of Manganese] which results in increased lipid catabolic process], in Septal Nuclei, Neurons, Cell Line, Tumor (PMID 30738988)
